Pathway figure: Kinase pathways mediate dendritic morphogenesis and maturation
Paper: Kinase Signaling in Dendritic Development and Disease. Kimya Nourbakhsh, et al. Front Cell Neurosci. 2021;15:624648. PMC7902504, F1
Possible Homo sapiens genes, matched automatically to the figure's text: SIK1, ABL2, ABI2, TAOK2, AAK1, DYRK1A, MTOR, MST1, CDK5, TAOK1, LIMK1, BDNF, RHOA, SEPTIN7, MARCKS

Caption: Kinase pathways mediate dendritic morphogenesis and maturation. (A) Immature dendritic neurites undergo expansive growth and branching during early development. The PI3K-Akt-mTor kinase and Hippo pathway are critical for growth. Activity dependent growth is primarily mediated by Ca+2 influx and downstream signaling by CaMK family members. (B) During arborization, dendrites of the same neuron avoid overlap through a principle known as self-avoidance, while neighboring neurons of the same type grow in well-defined territories. Kinases that mediate self-avoidance and dendritic tiling have been identified through screens in Drosophila peripheral sensory da neurons. (C) Most excitatory neurons on maturation form actin rich protrusions called dendritic spines that serve as sites of synapse formation. Several kinases that regulate the synaptic cytoskeleton are important regulators of spine formation in hippocampal and cortical neurons. (D) Calcium influx through N-methyl D-aspartate (NMDA) receptors and voltage gated calcium channels (VGCC) activate CaMK kinases, which mediate spine morphogenesis and plasticity. Mutations in several kinases important for dendritic spine formation are associated with neuropsychiatric diseases.
